RHEA:23024: cellodextrin phosphorylase

Enzyme classification: EC 2.4.1.49, cellodextrin phosphorylase
Equation: [(1->4)-beta-D-glucosyl](n) + phosphate = [(1->4)-beta-D-glucosyl](n-1) + alpha-D-glucose 1-phosphate
Left side:
- [(1->4)-beta-D-glucosyl](n): POLYMER:10033; formula H2O(C6H10O5)n, charge (0)(0)n; polymer of CHEBI:18246
- phosphate [hydrogenphosphate]: CHEBI:43474; formula HO4P, charge -2; SMILES O=P([O-])([O-])O
Right side:
- [(1->4)-beta-D-glucosyl](n-1): POLYMER:10035; formula H2O(C6H10O5)n-1, charge (0)(0)n-1; polymer of CHEBI:18246
- alpha-D-glucose 1-phosphate [α-D-glucose 1-phosphate(2−)]: CHEBI:58601; formula C6H11O9P, charge -2; SMILES O=P([O-])([O-])O[C@H]1O[C@H](CO)[C@@H](O)[C@H](O)[C@H]1O
Status: approved, chemically balanced.
Gene Ontology function: GO:0050102 cellodextrin phosphorylase activity
Cross-references: MetaCyc CELLODEXTRIN-PHOSPHORYLASE-RXN; KEGG R02888

Enzymes curated in Swiss-Prot (2 proteins, 2 organisms):
- Acetivibrio thermocellus (Hungateiclostridium thermocellum) (Clostridium thermocellum): cdp, Cellodextrin phosphorylase (Q93HT8; experimental; PMID:16402169, PMID:28760417, PMID:38863949, PMID:5773308)
- Thermoclostridium stercorarium (Clostridium stercorarium): cepB, Cellodextrin phosphorylase (P77846; experimental; PMID:21344678, PMID:22000964, PMID:9249035)

Literature: PMID:5773308
